PYURF: pathway-derived functional interactions
Reactome functional interaction network. Organism: Homo sapiens.

PYURF acts on [activation] MT-ND1, NDUFA1, NDUFA10, NDUFA11, NDUFA13, NDUFA2, NDUFA3, NDUFA5, NDUFA6, NDUFA7, NDUFA8, NDUFA9, NDUFAB1, NDUFAF3, NDUFAF4, NDUFAF5, NDUFAF6, NDUFAF7, NDUFB1, NDUFB10, NDUFB11, NDUFB2, NDUFB3, NDUFB4, NDUFB5, NDUFB7, NDUFB8, NDUFB9, NDUFC1, NDUFC2, NDUFS2, NDUFS3, NDUFS7, NDUFS8, TIMMDC1.
PYURF is functionally linked, without direction, to [same reaction] NDUFAF8.